EC 3.5.1.26: N4-(beta-N-acetylglucosaminyl)-L-asparaginase (BRENDA) (part 2 of 3)
Reaction: N4-(beta-N-acetyl-D-glucosaminyl)-L-asparagine + H2O = N-acetyl-beta-D-glucosaminylamine + L-aspartate

Localisation:
- Aurelia AGA possesses an N-terminal signal peptide; Aurelia aurita [Banning 2017]
- L15R causes aspartylglucosaminuria and affects translocation of aspartylglucosaminidase; Homo sapiens [Saarela 2004b]
- the enzyme has a signal peptide; Asobara tabida, Leptopilina heterotoma [Coulette 2017]
- the pro-enzyme contains a 23 residues signal peptide; Homo sapiens [Banning 2017]
- endoplasmic reticulum (AGA maturation, activation cleavage of the dimerized AGA precursors into the N-terminal alpha- and the C-terminal beta-subunits takes place in the endoplasmic reticulum); Homo sapiens [Saarela 2004a]
- extracellular; Homo sapiens [Kaartinen 1991a]
- extracellular (high amounts of AGA-like protein is secreted in the venom, the venom AGA is secreted as fully activated enzyme); Asobara tabida, Leptopilina heterotoma [Coulette 2017]
- extracellular (plasma); Homo sapiens [Jackson 2005]
- intracellular; Elizabethkingia meningoseptica [Tarentino 1993]
- lysosome; Homo sapiens, Rattus sp., Elizabethkingia meningoseptica, Asobara tabida, Elizabethkingia miricola [Noronkoski 1997, Saarela 1998, Tikkanen 1996, Park 1996, Enomaa 1992, McGovern 1983, Mahadevan 1967, Saarela 2004b, Wang 2007, Vinchon 2010, Kelo 2009, Sui 2014, Pande 2018, Banning 2017, Pande 2019]
- lysosome (enzymic catalysis takes place in lysosomes); Homo sapiens [Saarela 2004a]
- lysosome (in the lysosomes, the C-termini of both alpha- and beta-subunits are trimmed by proteases, resulting in the mature form of AGA, though these trimming steps are not necessary for the catalytic activity of AGA); Aurelia aurita [Banning 2017]

Source tissue:
- AGA expression increases during strobilation, and is then decreased in medusae; Aurelia aurita [Banning 2017]
- the wasps are reared at 25°C on a susceptible Drosophila melanogaster strain (Gif stock 1333); Asobara tabida, Leptopilina heterotoma [Coulette 2017]
- amniotic fluid; Homo sapiens [Risley 2001b]
- blood plasma; Homo sapiens [Jackson 2005]
- brain; Homo sapiens [Dugal 1977b]
- cell culture; Elizabethkingia meningoseptica [Tarentino 1993]
- ephyra (moderate expression level); Aurelia aurita [Banning 2017]
- kidney; Homo sapiens, Rattus sp., Sus scrofa [Dugal 1977b, Mahadevan 1967, Tanaka 1973]
- kidney (3 forms); Sus scrofa [Kohno 1972]
- leukocyte; Homo sapiens [Tikkanen 1996, Enomaa 1992, Kaartinen 1991b, Halila 1991]
- liver; Homo sapiens, Gallus gallus, Mus musculus, Sus scrofa, Bos taurus, Rattus sp. [Rip 1992, Tollersrud 1992, McGovern 1983, Dugal 1978, Dugal 1977a, Dugal 1977b, Mahadevan 1967]
- lymphocyte; Homo sapiens [Mononen 1994]
- oviduct; Gallus gallus [Tarentino 1969]
- placenta; Homo sapiens, Elizabethkingia meningoseptica, Bos taurus, Rattus sp. [Saarela 1998, Cui 1999, Liu 1996, Tikkanen 1996]
- placenta (cDNA from placenta); Homo sapiens [Park 1996]
- plasma; Homo sapiens [Mononen 1994]
- polyp (low expression level); Aurelia aurita [Banning 2017]
- serum; Homo sapiens, Sus scrofa [Mononen 1994, Tanaka 1973]
- SF-9 cell; Spodoptera frugiperda [Liu 1996]
- strobila (high expression level); Aurelia aurita [Banning 2017]
- urine; Homo sapiens [Kaartinen 1991a]
- venom; Asobara tabida, Leptopilina heterotoma [Vinchon 2010, Coulette 2017]
- venom gland; Asobara tabida [Vinchon 2010]

Post-translational modification:
- glycoprotein; Elizabethkingia miricola [Sui 2014]
- glycoprotein (AGA contains two glycosylation sites at Asn38 and Asn308); Homo sapiens [Banning 2017]
- glycoprotein (Aurelia AGA possesses potential N-glycosylation sites, Asn36, Asn48, Asn168, and Asn213); Aurelia aurita [Banning 2017]
- glycoprotein (each polypeptide N-glycosylated); Homo sapiens, Gallus gallus, Mus musculus, Sus scrofa, Bos taurus, Rattus sp. [Rip 1992, Tollersrud 1992]
- glycoprotein (mannose-glycosyl groups at N38, T310 and N308); Homo sapiens [Park 1996]
- glycoprotein (only the alpha AGA subunits are glycosylated, and these glycosylations are partially resistant to PGNase F treatment, N-glycosylation sites prediction, overview); Asobara tabida [Coulette 2017]
- glycoprotein (only the beta AGA subunits are glycosylated, and these glycosylations are partially resistant to PGNase F treatment, N-glycosylation sites prediction, overview); Leptopilina heterotoma [Coulette 2017]
- glycoprotein (two potential N-glycosylation sites are detected along the sequence at Asn52 and Asn153); Asobara tabida [Vinchon 2010]
- phosphoprotein (phosphate on high-mannose type glycosyl groups); Homo sapiens [Park 1996]
- proteolytic modification (Asp-151 plays a dual role in the autoproteolytic processing mechanism, acting as the general base to activate the nucleophile and holding the distorted trans conformation that is critical for initiating an N-O acyl shift, generation of a mature/active enzyme from a single-chain precursor, autoproteolysis into two subunits: alpha and beta, mechanism); Elizabethkingia meningoseptica [Qian 2003]
- proteolytic modification (in the lysosomes, the C-termini of both alpha- and beta-subunits are trimmed by proteases, resulting in the mature form of AGA, though these trimming steps are not necessary for the catalytic activity of AGA); Aurelia aurita [Banning 2017]
- proteolytic modification (intramolecular autoproteolytic activation reaction); Homo sapiens [Risley 2001a, Risley 2001b]
- proteolytic modification (intramolecular autoproteolytic activation with Gly-258 playing an important structural role, molecular activation mechanism, dimerization and correct folding of the AGA precursor, activation cleavage of the dimerized AGA precursors into the N-terminal alpha- and the C-terminal beta-subunits takes place in the endoplasmic reticulum and results in the tetrameric, enzymically active (alpha,beta)2 molecule); Homo sapiens [Saarela 2004a]
- proteolytic modification (processing and activation of aspartylglucosaminidase by autocatalytic cleavage, overview. AGA is synthesized in the endoplasmic reticulum as a 346 amino acid (aa) polypeptide from which 23 residues of the signal peptide are removed. Very soon after synthesis in the endoplasmic reticulum, two AGA precursors homodimerize, inducing an autocatalytic cleavage of both precursors N-terminally to Thr206 into 27 kDa pro-alpha and 17 kDa subunits. After transport to lysosomes, the pro-alpha is C-terminally cleaved into 24 kDa mature alpha-subunit, whereas processing of the beta-subunit gives rise to the 14 kDa beta'-subunit. Neither of these lysosomal processing steps displays an effect on the enzyme activity); Homo sapiens [Banning 2017]
- proteolytic modification (the enzyme contains a subcellular targeting signal sequence); Homo sapiens [Saarela 2004b]
- proteolytic modification (the enzyme is precessed through autocatalytic cleavage, extracellular autocleavage and autoactivation); Leptopilina heterotoma [Coulette 2017]
- proteolytic modification (the enzyme is processed through autocatalytic cleavage, extracellular autocleavage and autoactivation); Asobara tabida [Coulette 2017]
- proteolytic modification (the enzyme is processed through autocatalytic cleavage. A subsequent autoprocessing results in a main-chain cleavage at the P-loop by a self-catalyzed peptide bond rearrangement via an N -> O acyl shift. This autoproteolysis event results in an active form of the hydrolase with separate alpha- and beta-subunits); Homo sapiens [Pande 2018]
- proteolytic modification (the enzyme is synthesized as a single-chain precursor that requires an intramolecular autoprocessing to form a mature amidase); Homo sapiens [Pande 2019]
- proteolytic modification autoproteolytic removal of a surface P loop blocking the catalytic center of the mature hydrolase is required to open up the hydrolase center, wild-type Genzyme autocleaves spontaneously; Elizabethkingia miricola [Sui 2014]

Variants:
- aspartylglucosaminuria-causing mutations, most of them lead to defective molecular maturation of AGA, effects of targeted amino acid substitutions on the activation process of AGA; Homo sapiens [Saarela 2004a]
- construction of a model enzyme corresponding to a Finnish AGU allele, the naturally occuring T234I mutant variant. The Finnish variant is capable of a slow autoprocessing to generate detectible hydrolyzation activity of the natural substrate of the enzyme. Determination of a 1.6 A-resolution structure of the Finnish AGU model and construction of an enzyme-substrate complex to provide a structural basis for analyzing the negative effects of the point mutation on Km and kcat of the mature enzyme, overview; Homo sapiens [Pande 2018]
- single nucleotide polymorphism rs2228119 (NM_000027.3:c.446C>G - p.(Thr149Ser)) results in amino acid variation Ser vs. Thr at position 149 (base and amino acid variation in red) of the human AGA enzyme. Functional analysis of the Ser149/Thr149 variants of human aspartylglucosaminidase and optimization of the coding sequence for protein production. Codon-optimized versions of the two variants are expressed at significantly higher levels than AGA with the natural codon-usage. The second most common allele in Finland is a 2 bp deletion called AGUFin-minor (NM_000027.3; c.199_200del - p.Glu67fc*3). Genotype frequency of single nucleotide polymorphism (SNP) rs2228119 in various populations; Homo sapiens [Banning 2017]
- C140S (the substitution is the causative mutation for enzyme deficiency. In addition to preventing the disulfide bond formation between C140 and C156, the C140S substitution also causes destabilization of the unique/longer loop structure in the human sequence and thus prevent dimerization of GA essential for autoproteolytic activation); Homo sapiens [Pande 2018]
- D151N (mutation completely abolishes autoproteolysis, mutation eradicates the backbone distortion near the scissile peptide bond); Elizabethkingia meningoseptica [Qian 2003]
- D200A (87% of wild-type activity, study of folding, transport and catalytic kinetics of mutant AGA); Homo sapiens [Saarela 2004a]
- D201A (93% of wild-type activity, study of folding, transport and catalytic kinetics of mutant AGA); Homo sapiens [Saarela 2004a]
- D205G (essential for activation by autocatalytic proteolytic processing); Homo sapiens [Saarela 1998]
- D70A (44% of wild-type activity, study of folding, transport and catalytic kinetics of mutant AGA); Homo sapiens [Saarela 2004a]
- G172D (naturally occuring mutation in Finnish population causing aspartylglucosaminuria (AGU)); Homo sapiens [Pande 2019]
- G172D (site-directed mutagenesis, the mutation causes a local conformational change, which in turn disrupts the requisite autoprocessing step to generate metabolically functional mature hydrolase); Homo sapiens [Pande 2018]
- G172D the naturally occuring point mutation results in misprocessing of its precursor and is deficient in hydrolyzing glycoasparagines, the mutant can be stabilized by L-aspartic acid beta-hydroxamate for crystallization against proteolysis by other enzymes; Elizabethkingia miricola [Sui 2014]
- G203D (naturally occuring mutation in Canadian population, causing aspartylglucosaminuria (AGU)); Homo sapiens [Pande 2018]
- G203D (naturally occuring mutation in US-American population causing aspartylglucosaminuria (AGU)); Homo sapiens [Pande 2019]
- G226A (inactive mutant, study of folding, transport and catalytic kinetics of mutant AGA); Homo sapiens [Saarela 2004a]
- G226D (naturally occuring mutation in Canadian population causing aspartylglucosaminuria (AGU)); Homo sapiens [Pande 2019]
- G226D (naturally occuring mutation in Canadian population, causing aspartylglucosaminuria (AGU)); Homo sapiens [Pande 2018]
- G258A (inactive mutant, study of folding, transport and catalytic kinetics of mutant AGA); Homo sapiens [Saarela 2004a]
- H124R (reduced dimerization of the precursor polypeptide, total secretion into the medium); Homo sapiens [Saarela 1998]
- H124W (reduced dimerization of the precursor polypeptide, total secretion into the medium); Homo sapiens [Saarela 1998]
- in vitro activation of autoproteolysis can be applied to enhance the hydrolase activity of the AGU mutant; Elizabethkingia miricola [Sui 2014]
- K230A (86% of wild-type activity, study of folding, transport and catalytic kinetics of mutant AGA); Homo sapiens [Saarela 2004a]
- L15R (naturally occuring L15R, mutating the signal sequence, causes aspartylglucosaminuria and affects translocation of aspartylglucosaminidase); Homo sapiens [Saarela 2004b]
- N225A (45% of wild-type activity, study of folding, transport and catalytic kinetics of mutant AGA); Homo sapiens [Saarela 2004a]
- N308D (less than 10% of wild-type activity, misprocessing of precursor); Homo sapiens [Park 1996]
- N38D (30% of wild-type activity, proper processing to its mature lysosomal form); Homo sapiens [Park 1996]
- R138Q (the single mutation does not affect either the enzyme's autoproteolysis or its hydrolase activity); Homo sapiens [Pande 2018]
- R138Q/C140S (naturally occuring mutation in Finnish population causing aspartylglucosaminuria (AGU). Due to a founder effect, AGU incidence in Finland is unexcelled, with one major allele (denoted AGUFIN) found in 98% of the AGU patients. The AGUFIN allele carries the two concurrent substitutions R138Q andC140S); Homo sapiens [Pande 2018]
- R161Q/C163S (naturally occuring mutation, the AGUFin-major mutation is a combination of two missense mutations, abolishing a disulfide bond and destabilizing the AGA structure. The pathogenic C163S substitution is always combined with a functionally neutral Arg161Gln substitution. Mutations in the AGA gene result in aspartylglucosaminuria (AGU, OMIM 208400), a lysosomal storage disorder that is characterized by progressive loss of intellectual capabilities and some skeletal abnormalities. AGU patients are born seemingly normal, but the progressive course of the disease manifests in, e.g. developmental delay, loss of speech and coarse facial features early in childhood. In adulthood, most AGU patients are severely retarded and require special care); Homo sapiens [Banning 2017]
- R234A (nearly complete decrease of activity, misprocessing of precursor in ER); Homo sapiens [Tikkanen 1996]
- R234L (nearly complete decrease of activity, misprocessing of precursor in ER); Homo sapiens [Tikkanen 1996]
- R234Q (nearly complete decrease of activity, misprocessing of precursor in ER); Homo sapiens [Tikkanen 1996]
- S238A (40% of wild-type activity, study of folding, transport and catalytic kinetics of mutant AGA); Homo sapiens [Saarela 2004a]
- T122K (naturally occuring mutation in Canadian population causing aspartylglucosaminuria (AGU), the mutant lacks the signal peptide); Homo sapiens [Pande 2019]
- T122K (naturally occuring mutation in US-American population causing aspartylglucosaminuria (AGU)); Homo sapiens [Pande 2018]
- T152A (autoproteolytically deficient, no hydrolase activity); Elizabethkingia meningoseptica [Cui 1999]
- T152C (mutant with lower turnover number to get a crystall in complex with natural substrate); Elizabethkingia meningoseptica [Wang 2007]
- T152C (the autoproteolysis-active precursor is kinetically slower than the wild type enzyme); Flavobacterium sp. [Wang 2010]
- T203I (naturally occuring mutation in Finnish population causing aspartylglucosaminuria (AGU), the mutant lacks the signal peptide); Homo sapiens [Pande 2019]
- T203I (site-directed mutagenesis, corresponds to mutation T234I, the replacement of the conserved threonine with an isoleucine has negative impacts on both KM and, to a greater extent, kcat of hydrolase activity, the mutant is almost inactive. Structure comparison of mutant T203I with the wild-type enzyme. Mutant T203I is capable of autoprotolysis. In the T203I-substrate complex model, all the previously identified substrate binding residues (W11, F13, S50, T152, R180, D183, G204, G206) are in close contact distances from the substrate model, except the mutated residue Ile203); Homo sapiens [Pande 2018]
- T203I the naturally occuring point mutation results in misprocessing of its precursor and is deficient in hydrolyzing glycoasparagines. The mutant shows increased thermostability but 93% reduced enzyme activity compared to the wild-type enzyme. The mutant is unstable to proteolysis by other enzymes; Elizabethkingia miricola [Sui 2014]
- T224A (nearly complete decrease of activity); Homo sapiens [Tikkanen 1996]
- T224S (nearly complete decrease of activity); Homo sapiens [Tikkanen 1996]
- T234I (naturally occuring mutation in Canadian population,located at the rim of the substrate binding site , causing aspartylglucosaminuria (AGU). The mutatnt enzyme shows reduced autoprocessing capability compared to wild-type); Homo sapiens [Pande 2018]
- T234I (naturally occuring mutation in US-American population causing aspartylglucosaminuria (AGU), the mutant lacks the signal peptide); Homo sapiens [Pande 2019]
- T257A (nearly complete decrease of activity); Homo sapiens [Tikkanen 1996]
- T257A (nearly complete decrease of activity, misprocessing of precursor in ER); Homo sapiens [Tikkanen 1996]
- T257I (naturally occuring mutation in Canadian population causing aspartylglucosaminuria (AGU), the mutant lacks the signal peptide); Homo sapiens [Pande 2019]
- T310A (less than 10% of wild-type activity, more properly cleaved form than N308D); Homo sapiens [Park 1996]
- T33A (48% of wild-type activity, study of folding, transport and catalytic kinetics of mutant AGA); Homo sapiens [Saarela 2004a]
- T33S (same activity as wild-type AGA); Homo sapiens [Saarela 2004a]
- T99K (naturally occuring mutation in Finnish population causing aspartylglucosaminuria (AGU), the mutant lacks the signal peptide); Homo sapiens [Pande 2019]
- T99K (naturally occuring mutation in US-American population causing aspartylglucosaminuria (AGU). This T99K model enzyme still has autoprocessing capacity to generate a mature form, its amidase activity to digest glycoasparagines remains low. A molecular clamp capable of fixing local disorders at the dimer interface might be able to rescue the deficiency of this AGU variant. The mutant lacks the signal peptide, but shows relatively high amidase activity, about 75% compared to wild-type. T99K has its substratebinding site fully opened through autoproteolysis and is ready to accommodate the substrate NAcGlc-Asn); Homo sapiens [Pande 2019]

Subunits:
- dimer; Bos taurus, Rattus sp., Mus musculus, Sus scrofa, Homo sapiens [Liu 1996, Tollersrud 1992, Risley 2001b]
- dimer (alpha 1, 1 * 28000 + beta 1, 1 * 17000, SDS-PAGE); Spodoptera frugiperda [Liu 1996]
- dimer (alpha1, 1 * 18000 + beta1, 1 * 16000, SDS-PAGE); Elizabethkingia meningoseptica [Tarentino 1993]
- dimer (alpha1, 1 * 24000 + beta1, 1 * 20000, SDS-PAGE); Homo sapiens [Tollersrud 1992]
- dimer (alpha1, 1 * 24600 + beta1, 1 * 18000, SDS-PAGE and heat-inactivation); Homo sapiens [Rip 1992]
- heterotetramer ((alphabeta)2); Homo sapiens, Aurelia aurita [Pande 2018, Banning 2017]
- heterotetramer ((alphabeta)2, dimer of dimers); Homo sapiens [Pande 2019]
- heterotetramer (2 * 20700 + 2 * 16500, calculated from amino acid sequence); Asobara tabida [Vinchon 2010]
- heterotetramer (2 * 21000 + 2 * 16000, about, (alphabeta)2, sequence calculation, 2 * 25000-27000 + 2 * 16000, SDS-PAGE); Asobara tabida [Coulette 2017]
- heterotetramer (2 * 21000 + 2 * 17000, about, (alphabeta)2, sequence calculation, 2 * 21000 + 2 * 20000, SDS-PAGE); Leptopilina heterotoma [Coulette 2017]
- heterotetramer (2 * 30000 + 2 * 18000, active enzyme, SDS-PAGE); Asobara tabida [Vinchon 2010]
- homodimer (2 * 44000, precursor, SDS-PAGE); Asobara tabida [Vinchon 2010]
- homodimer (autoproteolysis results in a 17000 Da alpha and a 15000 beta subunit, together both dimers form an alpha-beta-beta-alpha sandwich); Elizabethkingia meningoseptica [Wang 2007]
- monomer (1 * 44000, monomeric AGA precursor, SDS-PAGE); Homo sapiens [Saarela 2004a]
- monomer (1 * 76000, SDS-PAGE); Homo sapiens [McGovern 1983]
- tetramer ((alpha,beta)2, enzymically active AGA); Homo sapiens [Saarela 2004a]
- tetramer (1 * 25000 + 1 * 24000 + 1 * 18000 + 1 * 17000, SDS-PAGE); Homo sapiens [Halila 1991]
- tetramer (alpha2 + beta2); Homo sapiens, Elizabethkingia meningoseptica [Saarela 1998, Cui 1999]
- tetramer (alpha2,beta2, 2 * 28000 + 2 * 17000, SDS-PAGE); Spodoptera frugiperda [Liu 1996]
- tetramer (heavy-chain2, 2 * 25000 + light-chain2, 2 * 18000, SDS-PAGE); Homo sapiens [Kaartinen 1991a]
- tetramer (heavy-chain2, 2 * 25000 + light-chain2, 2 * 19000); Homo sapiens [Kaartinen 1991b]

Molecular weight:
- 101000 Da (gel filtration); Spodoptera frugiperda [Liu 1996]
- 101000 Da (gel filtration, sucrose density gradient centrifugation); Gallus gallus [Tarentino 1969]
- 16000 Da (alpha1, 1 * 18000 + beta1, 1 * 16000, SDS-PAGE); Elizabethkingia meningoseptica [Tarentino 1993]
- 16500 Da (2 * 20700 + 2 * 16500, calculated from amino acid sequence); Asobara tabida [Vinchon 2010]
- 17000 Da (1 * 25000 + 1 * 24000 + 1 * 18000 + 1 * 17000, SDS-PAGE); Homo sapiens [Halila 1991]
- 17000 Da (alpha 1, 1 * 28000 + beta 1, 1 * 17000, SDS-PAGE); Spodoptera frugiperda [Liu 1996]
- 17000 Da (alpha2,beta2, 2 * 28000 + 2 * 17000, SDS-PAGE); Spodoptera frugiperda [Liu 1996]
- 18000 Da (1 * 25000 + 1 * 24000 + 1 * 18000 + 1 * 17000, SDS-PAGE); Homo sapiens [Halila 1991]
- 18000 Da (2 * 30000 + 2 * 18000, active enzyme, SDS-PAGE); Asobara tabida [Vinchon 2010]
- 18000 Da (alpha1, 1 * 18000 + beta1, 1 * 16000, SDS-PAGE); Elizabethkingia meningoseptica [Tarentino 1993]
- 18000 Da (alpha1, 1 * 24600 + beta1, 1 * 18000, SDS-PAGE and heat-inactivation); Homo sapiens [Rip 1992]
- 18000 Da (heavy-chain2, 2 * 25000 + light-chain2, 2 * 18000, SDS-PAGE); Homo sapiens [Kaartinen 1991a]
- 19000 Da (heavy-chain2, 2 * 25000 + light-chain2, 2 * 19000); Homo sapiens [Kaartinen 1991b]
- 20000 Da (alpha1, 1 * 24000 + beta1, 1 * 20000, SDS-PAGE); Homo sapiens [Tollersrud 1992]
- 20700 Da (2 * 20700 + 2 * 16500, calculated from amino acid sequence); Asobara tabida [Vinchon 2010]
- 24000 Da (1 * 25000 + 1 * 24000 + 1 * 18000 + 1 * 17000, SDS-PAGE); Homo sapiens [Halila 1991]
- 24000 Da (alpha1, 1 * 24000 + beta1, 1 * 20000, SDS-PAGE); Homo sapiens [Tollersrud 1992]
- 24600 Da (alpha1, 1 * 24600 + beta1, 1 * 18000, SDS-PAGE and heat-inactivation); Homo sapiens [Rip 1992]
- 25000 Da (1 * 25000 + 1 * 24000 + 1 * 18000 + 1 * 17000, SDS-PAGE); Homo sapiens [Halila 1991]
- 25000 Da (heavy-chain2, 2 * 25000 + light-chain2, 2 * 18000, SDS-PAGE); Homo sapiens [Kaartinen 1991a]
- 25000 Da (heavy-chain2, 2 * 25000 + light-chain2, 2 * 19000); Homo sapiens [Kaartinen 1991b]
- 28000 Da (alpha 1, 1 * 28000 + beta 1, 1 * 17000, SDS-PAGE); Spodoptera frugiperda [Liu 1996]
- 28000 Da (alpha2,beta2, 2 * 28000 + 2 * 17000, SDS-PAGE); Spodoptera frugiperda [Liu 1996]
- 30000 Da (2 * 30000 + 2 * 18000, active enzyme, SDS-PAGE); Asobara tabida [Vinchon 2010]
- 36740 Da (deduced polypeptide with the signal peptide cleaved off, calculated from amino acid sequence); Asobara tabida [Vinchon 2010]
- 38000 Da (HPLC/Blue chromatography); Elizabethkingia meningoseptica [Tarentino 1993]
- 44000 Da (1 * 44000, monomeric AGA precursor, SDS-PAGE); Homo sapiens [Saarela 2004a]
- 44000 Da (2 * 44000, precursor, SDS-PAGE); Asobara tabida [Vinchon 2010]
- 47000 Da (gel filtration); Spodoptera frugiperda [Liu 1996]
- 56000 Da (SDS-PAGE without heat-inactivation); Homo sapiens [Rip 1992]
- 63000 Da (gel filtration); Homo sapiens [Dugal 1978]
- 65000 Da (gel filtration); Homo sapiens [Halila 1991]
- 70000 Da (disc electrophoresis, ultracentrifugation); Sus scrofa [Kohno 1972]
- 76000 Da (1 * 76000, SDS-PAGE); Homo sapiens [McGovern 1983]
- 780000 Da (gel filtration, analytical PAGE); Homo sapiens [McGovern 1983]
- 80000 Da (non-denaturing PAGE); Homo sapiens [Kaartinen 1991a]
- 84000 Da (precursor, SDS-PAGE); Asobara tabida [Vinchon 2010]
- 88000 Da (non-denaturing PAGE); Homo sapiens [Kaartinen 1991b]

pH optimum:
- 5; Asobara tabida [Vinchon 2010]
- 5.1; Gallus gallus [Tarentino 1969]
- 5.5 (sharp activity peak); Sus scrofa [Kohno 1972]
- 5.5-6; Gallus gallus, Homo sapiens, Sus scrofa, Bos taurus [Tollersrud 1992]
- 5.8 (assay at); Homo sapiens [Risley 2001b]
- 6.1; Homo sapiens [McGovern 1983]
- 7 (assay at); Homo sapiens [Saarela 2004a]
- 7-8; Mus musculus, Rattus sp. [Tollersrud 1992]
- 7-9; Homo sapiens [Kaartinen 1991b]
- 7.5 (assay at); Homo sapiens [Pande 2019]
- 7.6; Rattus sp. [Mahadevan 1967]
- 7.7-9; Homo sapiens [Dugal 1977a]
- 8; Homo sapiens, Asobara tabida, Leptopilina heterotoma [Kaartinen 1991a, Coulette 2017]
- 8 (considerable aciivity with a broad peak); Sus scrofa [Kohno 1972]

pH range:
- 4-10.5; Spodoptera frugiperda [Liu 1996]
- 6-8 (high activity at); Asobara tabida, Leptopilina heterotoma [Coulette 2017]
- 6-9 (optimal activity within); Homo sapiens [Noronkoski 1997]
- 6.5-8.5 (only gradual decrease in activity within); Gallus gallus [Tarentino 1969]

References:
[Noronkoski 1997] Noronkoski, T.; Stoineva, I.B.; Petkov, D.D.; Mononen, I. Recombinant human glycosylasparaginase catalyzes hydrolysis of L-asparagine (1997), FEBS Lett., 412, 149-152.
[Saarela 1998] Saarela, J.; Laine, M.; Tikkanen, R.; Oinonen, C.; Jalanko, A.; Rouvinen, J.; Peltonen, L. Activation and oligomerization of aspartylglucosaminidase (1998), J. Biol. Chem., 273, 25320-25328.
[Cui 1999] Cui, T.; Liao, P.H.; Guan, C.; Guo, H.C. Purification and crystallization of precursors and autoprocessed enzymes of Flavobacterium glycosylasparaginase: an N-terminal nucleophile hydrolase (1999), Acta Crystallogr. Sect. D, 55, 1961-1964.
[Liu 1996] Liu, Y.; Dunn, G.S.; Aronson, N.N. Purification, biochemistry and molecular cloning of an insect glycosylasparaginase from Spodoptera frugiperda (1996), Glycobiology, 6, 527-536.
[Tikkanen 1996] Tikkanen, R.; Riikonen, A.; Oinonen, C.; Rouvinen, J.; Peltonen, L. Functional analyses of active site residues of human lysosomal aspartylglucosaminidase: implications for catalytic mechanism and autocatalytic activation (1996), EMBO J., 15, 2954-2960.
[Park 1996] Park, H.; Vettese-Dadey, M.; Aronson, N.N. Glycosylation and phosphorylation of lysosomal glycosylasparaginase (1996), Arch. Biochem. Biophys., 328, 73-77.
[Mononen 1994] Mononen, I.; Mononen, T.; Ylikangas, P.; Kaartinen, V.; Savolainen, K. Enzymatic diagnosis of aspartylglycosaminuria by fluorometric assay of glycosylasparaginase in serum, plasma, or lymphocytes (1994), Clin. Chem., 40, 385-388.
[Tarentino 1993] Tarentino, A.L.; Plummer, T.H. The first demonstration of a prokaryotic glycosylasparaginase (1993), Biochem. Biophys. Res. Commun., 197, 179-186.
[Enomaa 1992] Enomaa, N.; Heiskanen, T.; Halila, R.; Sormunen, R.; Seppälä, R.; Vihinen, M.; Peltonen, L. Human aspartylglucosaminidase (1992), Biochem. J., 286, 613-618.
[Rip 1992] Rip, J.W.; Coulter-Mackie, M.B.; Rupar, C.A.; Gordon, B.A. Purification and structure of human liver aspartylglucosaminidase (1992), Biochem. J., 288, 1005-1010.
[Tollersrud 1992] Tollersrud, O.K.; Aronson, N. Comparison of liver glycosylasparaginases from six vertebrates (1992), Biochem. J., 282, 891-897.
[Kaartinen 1991a] Kaartinen, V. Glycoasparaginase in human urine (1991), Biochim. Biophys. Acta, 1097, 28-30.
[Kaartinen 1991b] Kaartinen, V.; Williams, J.C.; Tomich, J.; Yates, J.R.; Hood, L.E.; Mononen, I. Glycosasparaginase from human leukocytes (1991), J. Biol. Chem., 266, 5860-5869.
[Halila 1991] Halila, R.; Baumann, M.; Ikonen, E.; Enomaa, N.; Peltonen, L. Human leucocyte aspartylglucosaminidase (1991), Biochem. J., 276, 251-256.
[McGovern 1983] McGovern, M.M.; Aula, P.; Desnick, R.J. Purification and properties of human hepatic aspartylglucosaminidase (1983), J. Biol. Chem., 258, 10743-10747.
[Dugal 1978] Dugal, B. Effect of different compounds on 1-aspartamido-beta-N-acetylglucosamine amidohydrolase from human liver (1978), Biochem. J., 171, 799-802.
[Dugal 1977a] Dugal, B.; Stromme, J. Purification and some properties of 1-aspartamido-beta-N-acetylglucosamine amidohydrolase from human liver (1977), Biochem. J., 165, 497-502.
[Dugal 1977b] Dugal, B. Measurement of 1-aspartamido-beta-N-acetylglucosamine amidohydrolase activity in human tissues (1977), Biochem. J., 163, 9-14.
[Tarentino 1969] Tarentino, A.I.; Maley, F. The purification and properties of a beta-aspartyl N-acetylglucosylamine amidohydrolase from hen oviduct (1969), Arch. Biochem. Biophys., 130, 295-303.
[Mahadevan 1967] Mahadevan, S.; Tappel, A.L. beta-Aspartylglucosylamine amido hydrolase of rat liver and kidney (1967), J. Biol. Chem., 242, 4568-4578.
[Tanaka 1973] Tanaka, M.; Kohno, M.; Yamashina, I. Specificity studies of 4-L-aspartylglycosylamine amido hydrolase (1973), J. Biochem., 73, 1285-1289.
[Kohno 1972] Kohno, M.; Yamashina, I. Purification and properties of 4-L-aspartylglycosylamine amidohydrolase from hog kidney (1972), Biochim. Biophys. Acta, 258, 600-617.
[Risley 2001a] Risley, J.M.; Huang, D.H.; Kaylor, J.J.; Malik, J.J.; Xia, Y.Q.; York, W.M. Glycosylasparaginase activity requires the alpha-carboxyl group, but not the alpha-amino group, on N(4)-(2-acetamido-2-deoxy-beta-D-glucopyranosyl)-L-asparagine (2001), Arch. Biochem. Biophys., 391, 165-170.
[Saarela 2004a] Saarela, J.; Oinonen, C.; Jalanko, A.; Rouvinen, J.; Peltonen, L. Autoproteolytic activation of human aspartylglucosaminidase (2004), Biochem. J., 378, 363-371.
[Risley 2001b] Risley, J.M.; Huang, D.H.; Kaylor, J.J.; Malik, J.J.; Xia, Y.Q. Glycosylasparaginase inhibition studies: competitive inhibitors, transition state mimics, noncompetitive inhibitors (2001), J. Enzyme Inhib., 16, 269-274.
[Qian 2003] Qian, X.; Guan, C.; Guo, H.C. A dual role for an aspartic acid in glycosylasparaginase autoproteolysis (2003), Structure, 11, 997-1003.
[Saarela 2004b] Saarela, J.; von Schantz, C.; Peltonen, L.; Jalanko, A. A novel aspartylglucosaminuria mutation affects translocation of aspartylglucosaminidase (2004), Hum. Mutat., 24, 350-351.
[Jackson 2005] Jackson, M.; Clayton, P.; Grunewald, S.; Keir, G.; Mills, K.; Mills, P.; Winchester, B.; Worthington, V.; Young, E. Elevation of plasma aspartylglucosaminidase is a useful marker for the congenital disorders of glycosylation type I (CDG I) (2005), J. Inherit. Metab. Dis., 28, 1197-1198.
[Wang 2007] Wang, Y.; Guo, H.C. Crystallographic snapshot of a productive glycosylasparaginase-substrate complex (2007), J. Mol. Biol., 366, 82-92.
[Vinchon 2010] Vinchon, S.; Moreau, S.J.; Drezen, J.M.; Prevost, G.; Cherqui, A. Molecular and biochemical analysis of an aspartylglucosaminidase from the venom of the parasitoid wasp Asobara tabida (Hymenoptera: Braconidae) (2010), Insect Biochem. Mol. Biol., 40, 38-48.
[Kelo 2009] Kelo, E.; Noronkoski, T.; Mononen, I. Depletion of L-asparagine supply and apoptosis of leukemia cells induced by human glycosylasparaginase (2009), Leukemia, 23, 1167-1171.
[Wang 2010] Wang, Y.; Guo, H.C. Crystallographic snapshot of glycosylasparaginase precursor poised for autoprocessing (2010), J. Mol. Biol., 403, 120-130.
[Sui 2014] Sui, L.; Lakshminarasimhan, D.; Pande, S.; Guo, H.C. Structural basis of a point mutation that causes the genetic disease aspartylglucosaminuria (2014), Structure, 22, 1855-1861.
[Pande 2018] Pande, S.; Bizilj, W.; Guo, H.C. Biochemical and structural insights into an allelic variant causing the lysosomal storage disorder - aspartylglucosaminuria (2018), FEBS Lett., 592, 2550-2561 .
[Banning 2017] Banning, A.; Koenig, J.F.; Gray, S.J.; Tikkanen, R. Functional analysis of the Ser149/Thr149 variants of human aspartylglucosaminidase and optimization of the coding sequence for protein production (2017), Int. J. Mol. Sci., 18, 706 .
[Coulette 2017] Coulette, Q.; Lemauf, S.; Colinet, D.; Prevost, G.; Anselme, C.; Poirie, M.; Gatti, J.L. Biochemical characterization and comparison of aspartylglucosaminidases secreted in venom of the parasitoid wasps Asobara tabida and Leptopilina heterotoma (2017), PLoS ONE, 12, e0181940 .
[Pande 2019] Pande, S.; Guo, H.C. The T99K variant of glycosylasparaginase shows a new structural mechanism of the genetic disease aspartylglucosaminuria (2019), Protein Sci., 28, 1013-1023 .